A mathematical model


Rules and equations
- d(B2)/dt = (PSb / V2 * (B1 - B2) + G2 / V2 * A2) * 0.0166667
- Equilibrium = (V1 * (A10 + B10) + V2 * (A20 + B20)) / (V1 + V2)
- d(A1)/dt = (PSa / V1 * (A2 - A1) - G1 / V1 * A1) * 0.0166667
- d(A2)/dt = (PSa / V2 * (A1 - A2) - G2 / V2 * A2) * 0.0166667
- d(B1)/dt = (PSb / V1 * (B2 - B1) + G1 / V1 * A1) * 0.0166667

Parameters
A2 mM; A1 mM; G2 = 1 ml/(g*min); G1 = 0 ml/(g*min); B10 = 0 mM; V2 = 0.15 ml/g; V1 = 0.07 ml/g; B2 mM; B1 mM; PSb = 1 ml/(g*min); PSa = 1 ml/(g*min); B20 = 0 mM
A10 = 1 mM; A20 = 0 mM

Initial assignments
- B2 = B20
- A1 = A10
- A2 = A20
- B1 = B10

This is Comp2ExchangeReaction_0 (Physiome JSim model).



MODEL NUMBER: 0246 MODEL NAME: Comp2ExchangeReaction SHORT DESCRIPTION: Two comparment model with two substances, A and B, and where A may be irreversibly converted to B. END OF MODEL FIGURE:
+-----------+ +-----------+ | G1 | PSa | G2 | | A1---->B1 |<-------->| A2---->B2 | | V1 | PSb | V2 | +-----------+ +-----------+
DETAILED DESCRIPTION:
This is a two compartment model for two substances, A and B. Both substances can passively move from one compartment to the other. A is irreversibly converted to B in either or both compartments.
KEY WORDS: Course, compartment, compartmental, tutorial, exchange, multiple compartments, flux, steady state, reaction, conversion
REFERENCES: None.
REVISION HISTORY: JBB: Equilibrium(t) changed to a function of time. 6apr2012
JSim SOFTWARE COPYRIGHT AND REQUEST FOR ACKNOWLEDGMENT OF USE:
JSim software was developed with support from NIH grants HL088516, and HL073598. Please cite these grants in any publication for which this software is used and send one reprint of published abstracts or articles to the address given below. Academic use is unrestricted. Software may be copied so long as this copyright notice is included.
Contact Information:
The National Simulation Resource, Director J. B. Bassingthwaighte, Department of Bioengineering, University of Washington, Seattle, WA 98195-5061